Organism: Mus musculus
Source: CORUM 5.0

Subunits:
Dok1
Map4k4
Nck1
Rasa1

Complex: Dok1-Map4k4-Nck1-Rasa1 complex